Relations of Homo sapiens CAST in PhosphoSitePlus, through Pathway Commons

CAST has its phosphorylation controlled by CSNK2A1 [PMID 21712546, 22617229, 25159151, 29581866]; PRKACA [PMID 19276368, 19651622, 20068231, 20363803, 22617229, 23186163 and 7 more].